Organism: Homo sapiens

Ligands in cell-cell communication lists:
1. IL18 (Interleukin-18): listed by Baccin 2019 (via LIANA), CellTalkDB, ConnectomeDB2025, EMBRACE (via LIANA), Guide to Pharmacology (via LIANA), HPMR (via LIANA), Kirouac 2010 (via LIANA), LRdb, NicheNet v1, NicheNet v2, OmniPath ligrecextra, Pavlicev 2017, Qiao 2014, Ramilowski 2015, Raredon 2019, connectomeDB2020, iTALK; secreted ligand; literature supported; stimulation; cytokine; Interleukins; PMID 9325300, 15760905, 25500532, 12096920, 11046021, 9792649, 25261253
2. IL37 (Interleukin-37): listed by ConnectomeDB2025, Guide to Pharmacology (via LIANA), NicheNet v2, OmniPath ligrecextra, Qiao 2014; stimulation; PMID 25729923, 12096920, 25654981
3. NETO2 (Neuropilin and tolloid-like protein 2): listed by NicheNet v2

Receptor: IL18R1
Protein name: Interleukin-18 receptor 1